Transport in Acetobacter tropicalis
Subsystem of Ankrah2021 - Genome scale metabolic model of Drosophila gut microbe Acetobacter tropicalis (BioModels MODEL2002040004), a genome-scale metabolic model of Acetobacter tropicalis. It holds 181 reactions and 79 genes.

1. ALAGLUabc
   L-alanyl-L-glutamate [extracellular] + ATP [cytoplasm] + H2O [cytoplasm] -> ADP [cytoplasm] + L-alanyl-L-glutamate [cytoplasm] + H+ [cytoplasm] + Phosphate [cytoplasm]
   Genes: AtDm6_1725 and AtDm6_1726 and AtDm6_3227 and AtDm6_3229

2. ALATHRabc
   L-alanyl-L-threonine [extracellular] + ATP [cytoplasm] + H2O [cytoplasm] -> ADP [cytoplasm] + L-alanyl-L-threonine [cytoplasm] + H+ [cytoplasm] + Phosphate [cytoplasm]
   Genes: AtDm6_1725 and AtDm6_1726 and AtDm6_3227 and AtDm6_3229

3. GLYASNabc
   ATP [cytoplasm] + Glycyl-L-asparagine [extracellular] + H2O [cytoplasm] -> ADP [cytoplasm] + Glycyl-L-asparagine [cytoplasm] + H+ [cytoplasm] + Phosphate [cytoplasm]
   Genes: AtDm6_1725 and AtDm6_1726 and AtDm6_3227 and AtDm6_3229

4. GLYASPabc
   ATP [cytoplasm] + Glycyl-L-aspartate [extracellular] + H2O [cytoplasm] -> ADP [cytoplasm] + Glycyl-L-aspartate [cytoplasm] + H+ [cytoplasm] + Phosphate [cytoplasm]
   Genes: AtDm6_1725 and AtDm6_1726 and AtDm6_3227 and AtDm6_3229

5. Gly-Cys ABC transporters
   ATP [cytoplasm] + Gly-Cys [extracellular] + H2O [cytoplasm] -> ADP [cytoplasm] + Gly-Cys [cytoplasm] + H+ [cytoplasm] + Phosphate [cytoplasm]
   Genes: AtDm6_1725 and AtDm6_1726 and AtDm6_3227 and AtDm6_3229

6. GLYGLUabc
   ATP [cytoplasm] + Glycyl-L-glutamate [extracellular] + H2O [cytoplasm] -> ADP [cytoplasm] + Glycyl-L-glutamate [cytoplasm] + H+ [cytoplasm] + Phosphate [cytoplasm]
   Genes: AtDm6_1725 and AtDm6_1726 and AtDm6_3227 and AtDm6_3229

7. Transport of Glycylleucine by the apical PEPT1 amino acid transporters across the brush border cells of the enterocytes of the intestine and renal cells
   ATP [cytoplasm] + Glycylleucine [extracellular] + H2O [cytoplasm] -> ADP [cytoplasm] + Glycylleucine [cytoplasm] + H+ [cytoplasm] + Phosphate [cytoplasm]
   Genes: AtDm6_1725 and AtDm6_1726 and AtDm6_3227 and AtDm6_3229

8. GLYPHEabc
   ATP [cytoplasm] + Glycylphenylalanine [extracellular] + H2O [cytoplasm] -> ADP [cytoplasm] + Glycylphenylalanine [cytoplasm] + H+ [cytoplasm] + Phosphate [cytoplasm]
   Genes: AtDm6_1725 and AtDm6_1726 and AtDm6_3227 and AtDm6_3229

9. GLYPROabc
   ATP [cytoplasm] + Glycylproline [extracellular] + H2O [cytoplasm] -> ADP [cytoplasm] + Glycylproline [cytoplasm] + H+ [cytoplasm] + Phosphate [cytoplasm]
   Genes: AtDm6_1725 and AtDm6_1726 and AtDm6_3227 and AtDm6_3229

10. Gly-Try ABC transporters
   ATP [cytoplasm] + Glycyl-L-tyrosine [extracellular] + H2O [cytoplasm] -> ADP [cytoplasm] + Glycyl-L-tyrosine [cytoplasm] + H+ [cytoplasm] + Phosphate [cytoplasm]
   Genes: AtDm6_1725 and AtDm6_1726 and AtDm6_3227 and AtDm6_3229

11. METALAabc
   ATP [cytoplasm] + H2O [cytoplasm] + L-methionyl-L-alanine [extracellular] -> ADP [cytoplasm] + H+ [cytoplasm] + L-methionyl-L-alanine [cytoplasm] + Phosphate [cytoplasm]
   Genes: AtDm6_1725 and AtDm6_1726 and AtDm6_3227 and AtDm6_3229

12. ALAt3
   L-Alanine [cytoplasm] + H+ [extracellular] -> L-Alanine [extracellular] + H+ [cytoplasm]

13. Arginine/ornithine antiporter
   L-Arginine [extracellular] + Ornithine [cytoplasm] <-> L-Arginine [cytoplasm] + Ornithine [extracellular]
   Genes: AtDm6_2152

14. ASNt2
   L-Asparagine [extracellular] + H+ [extracellular] <-> L-Asparagine [cytoplasm] + H+ [cytoplasm]
   Genes: AtDm6_2939 and AtDm6_2939 and AtDm6_2939

15. ASPt2
   L-Aspartate [extracellular] + H+ [extracellular] -> L-Aspartate [cytoplasm] + H+ [cytoplasm]
   Genes: AtDm6_0382

16. CYSt3
   L-Cysteine [cytoplasm] + H+ [extracellular] -> L-Cysteine [extracellular] + H+ [cytoplasm]

17. D-Alanine transport via diffusion (extracellular to periplasm)
   D-Alanine [periplasm] <-> D-Alanine [extracellular]
   Genes: AtDm6_2939

18. D-serine transport via proton symport
   H+ [extracellular] + D-Serine [extracellular] <-> H+ [cytoplasm] + D-Serine [cytoplasm]

19. GLNt2
   L-Glutamine [extracellular] + H+ [extracellular] <-> L-Glutamine [cytoplasm] + H+ [cytoplasm]

20. GLUt2
   L-Glutamate [extracellular] + H+ [extracellular] <-> L-Glutamate [cytoplasm] + H+ [cytoplasm]

21. L-glutamate transport via diffusion (extracellular to periplasm)
   L-Glutamate [extracellular] <-> L-Glutamate [periplasm]

22. L-glutamate transport via ABC system (periplasm), EC 3.6.3.21
   ATP [cytoplasm] + L-Glutamate [periplasm] + H2O [cytoplasm] -> ADP [cytoplasm] + L-Glutamate [cytoplasm] + H+ [cytoplasm] + Phosphate [cytoplasm]

23. Na+/glutamate symport (periplasm)
   L-Glutamate [periplasm] + Sodium [periplasm] -> L-Glutamate [cytoplasm] + Sodium [cytoplasm]

24. GLYt2
   Glycine [extracellular] + H+ [extracellular] <-> Glycine [cytoplasm] + H+ [cytoplasm]

25. HISt3
   H+ [extracellular] + L-Histidine [cytoplasm] -> H+ [cytoplasm] + L-Histidine [extracellular]

26. ILEt3
   H+ [extracellular] + L-Isoleucine [cytoplasm] -> H+ [cytoplasm] + L-Isoleucine [extracellular]

27. LEUt3
   H+ [extracellular] + L-Leucine [cytoplasm] -> H+ [cytoplasm] + L-Leucine [extracellular]

28. LYSt3
   H+ [extracellular] + L-Lysine [cytoplasm] -> H+ [cytoplasm] + L-Lysine [extracellular]
   Genes: AtDm6_0853 or AtDm6_0853

29. D-methionine transport via ABC system
   ATP [cytoplasm] + H2O [cytoplasm] + D-Methionine [extracellular] -> ADP [cytoplasm] + H+ [cytoplasm] + D-Methionine [cytoplasm] + Phosphate [cytoplasm]
   Genes: AtDm6_1839 and AtDm6_1838 and AtDm6_1837

30. PHEt2
   H+ [extracellular] + L-Phenylalanine [extracellular] <-> H+ [cytoplasm] + L-Phenylalanine [cytoplasm]
   Genes: AtDm6_2486

31. L-proline transport via diffusion (extracellular to periplasm)
   L-Proline [extracellular] <-> L-Proline [periplasm]

32. L-proline reversible transport via proton symport (periplasm)
   H+ [periplasm] + L-Proline [periplasm] <-> H+ [cytoplasm] + L-Proline [cytoplasm]
   Genes: AtDm6_0745 or AtDm6_0758

33. Na+/Proline-L symporter (periplasm)
   Sodium [periplasm] + L-Proline [periplasm] -> Sodium [cytoplasm] + L-Proline [cytoplasm]
   Genes: AtDm6_2593

34. SERt2
   H+ [extracellular] + L-Serine [extracellular] <-> H+ [cytoplasm] + L-Serine [cytoplasm]
   Genes: AtDm6_2939

35. THRt3
   H+ [extracellular] + L-Threonine [cytoplasm] -> H+ [cytoplasm] + L-Threonine [extracellular]

36. TRPt2
   H+ [extracellular] + L-Tryptophan [extracellular] <-> H+ [cytoplasm] + L-Tryptophan [cytoplasm]
   Genes: AtDm6_2486

37. TYRt2
   H+ [extracellular] + L-Tyrosine [extracellular] <-> H+ [cytoplasm] + L-Tyrosine [cytoplasm]
   Genes: AtDm6_2486

38. VALt3
   H+ [extracellular] + L-Valine [cytoplasm] -> H+ [cytoplasm] + L-Valine [extracellular]

39. 26DAPMt3
   meso-2,6-Diaminoheptanedioate [cytoplasm] + H+ [extracellular] -> meso-2,6-Diaminoheptanedioate [extracellular] + H+ [cytoplasm]

40. Ammonia reversible transport
   Ammonium [extracellular] <-> Ammonium [cytoplasm]
   Genes: AtDm6_1525

41. Nitrite transport via diffusion (extracellular to periplasm)
   Nitrite [extracellular] <-> Nitrite [periplasm]

42. Nitrite transport in via proton symport, reversible (periplasm)
   H+ [periplasm] + Nitrite [periplasm] <-> H+ [cytoplasm] + Nitrite [cytoplasm]
   Genes: AtDm6_3243

43. NO3abc
   ATP [cytoplasm] + H2O [cytoplasm] + Nitrate [extracellular] -> ADP [cytoplasm] + H+ [cytoplasm] + Nitrate [cytoplasm] + Phosphate [cytoplasm]
   Genes: AtDm6_2104 or AtDm6_0429

44. Urea transport via diffusion (extracellular to periplasm)
   Urea [extracellular] <-> Urea [periplasm]

45. Urea transport via facilitate diffusion (periplasm)
   Urea [periplasm] <-> Urea [cytoplasm]
   Genes: AtDm6_0960

46. Butanesulfonate transport via diffusion (extracellular to periplasm)
   butanesulfonate [extracellular] <-> butanesulfonate [periplasm]

47. Butanesulfonate transport via ABC system (periplasm)
   ATP [cytoplasm] + butanesulfonate [periplasm] + H2O [cytoplasm] -> ADP [cytoplasm] + butanesulfonate [cytoplasm] + H+ [cytoplasm] + Phosphate [cytoplasm]
   Genes: AtDm6_3232 and AtDm6_3234 and (AtDm6_3235 or AtDm6_0430)
   Note: ssuABC,tauABC

48. Ethanesulfonate transport via diffusion (extracellular to periplasm)
   ethanesulfonate [extracellular] <-> ethanesulfonate [periplasm]

49. Ethanesulfonate transport via ABC system (periplasm)
   ATP [cytoplasm] + ethanesulfonate [periplasm] + H2O [cytoplasm] -> ADP [cytoplasm] + ethanesulfonate [cytoplasm] + H+ [cytoplasm] + Phosphate [cytoplasm]
   Genes: AtDm6_3232 and AtDm6_3234 and (AtDm6_3235 or AtDm6_0430)
   Note: ssuABC,tauABC

50. GLYBt2
   Glycine betaine [extracellular] + H+ [extracellular] <-> Glycine betaine [cytoplasm] + H+ [cytoplasm]
   Genes: AtDm6_0745 or AtDm6_0758

51. Hexanesulfonate transport via ABC system
   ATP [cytoplasm] + H2O [cytoplasm] + Hexanesulfonate [extracellular] -> ADP [cytoplasm] + H+ [cytoplasm] + Hexanesulfonate [cytoplasm] + Phosphate [cytoplasm]
   Genes: AtDm6_0430

52. Isethionate transport via diffusion (extracellular to periplasm)
   Isethionic acid [extracellular] <-> Isethionic acid [periplasm]

53. Isethionate transport via ABC system (periplasm)
   ATP [cytoplasm] + H2O [cytoplasm] + Isethionic acid [periplasm] -> ADP [cytoplasm] + H+ [cytoplasm] + Isethionic acid [cytoplasm] + Phosphate [cytoplasm]
   Genes: AtDm6_3232 and AtDm6_3234 and (AtDm6_3235 or AtDm6_0430)
   Note: ssuABC,tauABC

54. Cysteate transport via ABC system
   L-Cysteate [extracellular] + ATP [cytoplasm] + H2O [cytoplasm] -> L-Cysteate [cytoplasm] + ADP [cytoplasm] + H+ [cytoplasm] + Phosphate [cytoplasm]
   Genes: AtDm6_0430

55. Methanesulfonate transport via diffusion (extracellular to periplasm)
   methanesulfonate [extracellular] <-> methanesulfonate [periplasm]

56. Methanesulfonate transport via ABC system (periplasm)
   ATP [cytoplasm] + H2O [cytoplasm] + methanesulfonate [periplasm] -> ADP [cytoplasm] + H+ [cytoplasm] + methanesulfonate [cytoplasm] + Phosphate [cytoplasm]
   Genes: AtDm6_3232 and AtDm6_3234 and (AtDm6_3235 or AtDm6_0430)
   Note: ssuABC,tauABC

57. Putrescine transport via ABC system, EC 3.6.3.31
   ATP [cytoplasm] + H2O [cytoplasm] + Putrescine [extracellular] -> ADP [cytoplasm] + H+ [cytoplasm] + Phosphate [cytoplasm] + Putrescine [cytoplasm]
   Genes: AtDm6_3588 and AtDm6_3589

58. Sulfate transport in via proton symport
   H+ [extracellular] + Sulfate [extracellular] <-> H+ [cytoplasm] + Sulfate [cytoplasm]
   Genes: AtDm6_2153 or AtDm6_2432

59. Spermidine transport via ABC system, EC 3.6.3.31
   ATP [cytoplasm] + H2O [cytoplasm] + Spermidine [extracellular] -> ADP [cytoplasm] + H+ [cytoplasm] + Phosphate [cytoplasm] + Spermidine [cytoplasm]
   Genes: AtDm6_3588 and AtDm6_3589

60. Sulfate transport via ABC system, EC 3.6.3.25
   ATP [cytoplasm] + H2O [cytoplasm] + Sulfate [extracellular] -> ADP [cytoplasm] + H+ [cytoplasm] + Phosphate [cytoplasm] + Sulfate [cytoplasm]
   Genes: (AtDm6_2970 and AtDm6_2968 and AtDm6_2969) or (AtDm6_2970 and AtDm6_2968 and AtDm6_2969 and AtDm6_0071)

61. Sulfoaceate transport via diffusion (extracellular to periplasm)
   sulfoacetate [extracellular] <-> sulfoacetate [periplasm]

62. Sulfoacetate transport via ABC system (periplasm)
   ATP [cytoplasm] + H2O [cytoplasm] + sulfoacetate [periplasm] -> ADP [cytoplasm] + H+ [cytoplasm] + Phosphate [cytoplasm] + sulfoacetate [cytoplasm]
   Genes: AtDm6_3232 and AtDm6_3234 and (AtDm6_3235 or AtDm6_0430)
   Note: ssuABC,tauABC

63. Taurine transport via ABC system, EC 3.6.3.36
   ATP [cytoplasm] + H2O [cytoplasm] + Taurine [extracellular] -> ADP [cytoplasm] + H+ [cytoplasm] + Phosphate [cytoplasm] + Taurine [cytoplasm]
   Genes: (AtDm6_2104 or AtDm6_0429) and AtDm6_3232 and AtDm6_3234 and (AtDm6_3235 or AtDm6_0430)

64. Thiosulfate transport via ABC system, EC 3.6.3.25
   ATP [cytoplasm] + H2O [cytoplasm] + Thiosulfate [extracellular] -> ADP [cytoplasm] + H+ [cytoplasm] + Phosphate [cytoplasm] + Thiosulfate [cytoplasm]
   Genes: AtDm6_2968 and AtDm6_2969 and AtDm6_2970 and AtDm6_0071

65. (R)-Propane-1,2-diol facilitated transport
   (R)-Propane-1,2-diol [extracellular] <-> (R)-Propane-1,2-diol [cytoplasm]

66. Acetaldehyde reversible transport
   Acetaldehyde [extracellular] <-> Acetaldehyde [cytoplasm]
   Genes: non-geneassociatedreaction

67. Acetate transport via diffusion (extracellular to periplasm)
   Acetate [extracellular] <-> Acetate [periplasm]

68. Acetate reversible transport via proton symport (periplasm)
   Acetate [periplasm] + H+ [periplasm] <-> Acetate [cytoplasm] + H+ [cytoplasm]
   Genes: AtDm6_3112

69. Na+/Acetate symport (periplasm)
   Acetate [periplasm] + Sodium [periplasm] -> Acetate [cytoplasm] + Sodium [cytoplasm]
   Genes: AtDm6_1907

70. ACTNRdiff
   R Acetoin [extracellular] <-> R Acetoin [cytoplasm]

71. ACTNSdiff
   S Acetoin [extracellular] <-> S Acetoin [cytoplasm]

72. ACETOLt
   Acetol [cytoplasm] <-> Acetol [extracellular]

73. 2 oxoglutarate reversible transport via symport
   2-Oxoglutarate [extracellular] + H+ [extracellular] <-> 2-Oxoglutarate [cytoplasm] + H+ [cytoplasm]
   Genes: AtDm6_0381

74. L-arabinose transport via proton symport
   L-Arabinose [extracellular] + H+ [extracellular] <-> L-Arabinose [cytoplasm] + H+ [cytoplasm]
   Genes: AtDm6_2233

75. BTDt1-SS
   (S,S)-2,3-Butanediol [cytoplasm] <-> (S,S)-2,3-Butanediol [extracellular]

76. D-LACt2
   H+ [extracellular] + D-Lactate [extracellular] <-> H+ [cytoplasm] + D-Lactate [cytoplasm]
   Genes: AtDm6_0539

77. ETHAt2
   Ethanolamine [extracellular] + H+ [extracellular] <-> Ethanolamine [cytoplasm] + H+ [cytoplasm]
   Genes: AtDm6_1101

78. Ethanol transport via diffusion (extracellular to periplasm)
   Ethanol [extracellular] <-> Ethanol [periplasm]

79. Ethanol reversible transport via diffusion (periplasm)
   Ethanol [periplasm] <-> Ethanol [cytoplasm]

80. Formaldehyde transport via diffusion (extracellular to periplasm)
   Formaldehyde [cytoplasm] <-> Formaldehyde [extracellular]

81. Formate transport via diffusion (extracellular to periplasm)
   Formate [extracellular] <-> Formate [periplasm]

82. FORtpp
   Formate [periplasm] <-> Formate [cytoplasm]

83. Fumarate reversible transport via symport
   Fumarate [extracellular] + H+ [extracellular] <-> Fumarate [cytoplasm] + H+ [cytoplasm]
   Genes: AtDm6_0382

84. D galactose transport in via proton symport
   D-Galactose [extracellular] + H+ [extracellular] -> D-Galactose [cytoplasm] + H+ [cytoplasm]
   Genes: AtDm6_2233 or AtDm6_2576

85. D-glucose transport via ABC system (periplasm), EC 3.6.3.17
   ATP [cytoplasm] + D-Glucose [periplasm] + H2O [cytoplasm] -> ADP [cytoplasm] + D-Glucose [cytoplasm] + H+ [cytoplasm] + Phosphate [cytoplasm]
   Genes: AtDm6_3177 and AtDm6_3176

86. D-gluconate transport via proton symport, reversible (periplasm)
   D-Gluconate [periplasm] + H+ [periplasm] <-> D-Gluconate [cytoplasm] + H+ [cytoplasm]
   Genes: AtDm6_2415

87. D-gluconate transport via diffusion (extracellular to periplasm)
   D-Gluconate [periplasm] <-> D-Gluconate [extracellular]
   Genes: AtDm6_0794

88. GLCt
   D-Glucose [extracellular] + H+ [extracellular] -> D-Glucose [cytoplasm] + H+ [cytoplasm]
   Genes: AtDm6_2233 or AtDm6_1884

89. Glycolate transport via proton symport, reversible
   Glycolate [extracellular] + H+ [extracellular] <-> Glycolate [cytoplasm] + H+ [cytoplasm]
   Genes: AtDm6_0539

90. Glycerol transport via channel
   Glycerol [cytoplasm] <-> Glycerol [extracellular]
   Genes: AtDm6_3075

91. L-LACt2
   H+ [extracellular] + L-Lactate [extracellular] <-> H+ [cytoplasm] + L-Lactate [cytoplasm]
   Genes: AtDm6_0539

92. MALDt
   2 H+ [extracellular] + D-Malate [extracellular] -> 2 H+ [cytoplasm] + D-Malate [cytoplasm]
   Genes: AtDm6_0382

93. MALt2
   H+ [extracellular] + L-Malate [extracellular] <-> H+ [cytoplasm] + L-Malate [cytoplasm]
   Genes: AtDm6_0382

94. Maltohexaose transport via diffusion (extracellular to periplasm) irreversible
   Maltohexaose [extracellular] -> Maltohexaose [periplasm]

95. MaltopentaoseMaltotriose transport via diffusion (extracellular to periplasm) irreversible
   Maltopentaose [extracellular] -> Maltopentaose [periplasm]

96. MaltoseMaltotriose transport via diffusion (extracellular to periplasm) irreversible
   Maltose [extracellular] -> Maltose [periplasm]

97. Maltose transport via ABC system (periplasm), EC 3.6.3.19
   ATP [cytoplasm] + H2O [cytoplasm] + Maltose [periplasm] -> ADP [cytoplasm] + H+ [cytoplasm] + Maltose [cytoplasm] + Phosphate [cytoplasm]

98. Maltose transport via PEP:Pyr PTS (periplasm)
   Maltose [periplasm] + Phosphoenolpyruvate [cytoplasm] -> Maltose 6'-phosphate [cytoplasm] + Pyruvate [cytoplasm]
   Note: malX,crr,ptsHI

99. Maltotriose transport via diffusion (extracellular to periplasm) irreversible
   Maltotriose [extracellular] -> Maltotriose [periplasm]

100. MaltotetraoseMaltotriose transport via diffusion (extracellular to periplasm) irreversible
   Maltotetraose [extracellular] <-> Maltotetraose [periplasm]

101. Maltotetraose transport via ABC system (periplasm), EC 3.6.3
   ATP [cytoplasm] + H2O [cytoplasm] + Maltotetraose [periplasm] -> ADP [cytoplasm] + H+ [cytoplasm] + Maltotetraose [cytoplasm] + Phosphate [cytoplasm]

102. Transport of Maltotetraose, Reversible
   Maltotetraose [cytoplasm] <-> Maltotetraose [periplasm]

103. D-mannose transport via PEP:Pyr PTS
   D-Mannose [extracellular] + Phosphoenolpyruvate [cytoplasm] -> D-Mannose 6-phosphate [cytoplasm] + Pyruvate [cytoplasm]
   Note: EII_man;hpr;ptsI

104. Methylglyoxal transport (cytosol to extracellular)
   Methylglyoxal [cytoplasm] <-> Methylglyoxal [extracellular]

105. OROt6
   H+ [extracellular] + Orotate [extracellular] <-> H+ [cytoplasm] + Orotate [cytoplasm]
   Genes: AtDm6_0382

106. Succinate transport via diffusion (extracellular to periplasm)
   Succinate [extracellular] <-> Succinate [periplasm]

107. Succinate transport via diffusion in (periplasm)
   Succinate [periplasm] <-> Succinate [cytoplasm]
   Genes: AtDm6_0382

108. Succinate transport via proton symport (2 H) (periplasm)
   2 H+ [periplasm] + Succinate [periplasm] -> 2 H+ [cytoplasm] + Succinate [cytoplasm]
   Genes: AtDm6_3112

109. SUCCOAtr
   Succinyl-CoA [extracellular] <-> Succinyl-CoA [cytoplasm]

110. Sucrose transport transport via diffusion (extracellular to periplasm)
   Sucrose [extracellular] <-> Sucrose [periplasm]

111. SUCRt
   Sucrose [periplasm] <-> Sucrose [cytoplasm]

112. Trehalose transport via PEP:Pyr PTS, EC 2.7.1.69
   Phosphoenolpyruvate [cytoplasm] + Trehalose [extracellular] -> Pyruvate [cytoplasm] + alpha,alpha'-Trehalose 6-phosphate [cytoplasm]
   Note: crr;ptsHI,treB

113. D xylose reversible transport
   H+ [extracellular] + D-Xylose [extracellular] <-> H+ [cytoplasm] + D-Xylose [cytoplasm]
   Genes: AtDm6_2233

114. ASO3tr, EC 3.6.3.16
   arsenite [cytoplasm] + ATP [cytoplasm] + H2O [cytoplasm] -> ADP [cytoplasm] + arsenite [extracellular] + H+ [cytoplasm] + Phosphate [cytoplasm]
   Genes: AtDm6_1602

115. Calcium (Ca+2) transport out via proton antiport (periplasm)
   Calcium [cytoplasm] + H+ [periplasm] -> Calcium [periplasm] + H+ [cytoplasm]

116. Calcium (Ca+2) transport via diffusion (extracellular to periplasm), EC 3.6.3.8
   Calcium [extracellular] <-> Calcium [periplasm]

117. Calcium / sodium antiporter (1:1)
   Calcium [cytoplasm] + Sodium [periplasm] <-> Calcium [periplasm] + Sodium [cytoplasm]

118. Cobinamide transport via ABC system (uptake, periplasm), EC 3.6.3.33
   ATP [cytoplasm] + Cobinamide [extracellular] + H2O [cytoplasm] -> ADP [cytoplasm] + Cobinamide [cytoplasm] + H+ [cytoplasm] + Phosphate [cytoplasm]
   Genes: AtDm6_1776 and AtDm6_1775

119. Cob(1)alamin transport via ABC system, EC 3.6.3.33
   ATP [cytoplasm] + Cob(I)alamin [extracellular] + H2O [cytoplasm] -> ADP [cytoplasm] + Cob(I)alamin [cytoplasm] + H+ [cytoplasm] + Phosphate [cytoplasm]
   Genes: AtDm6_1776 and AtDm6_1775

120. Cadmium transport out via ABC system, EC 3.6.3.3, 3.6.3.46
   ATP [cytoplasm] + Cadmium [cytoplasm] + H2O [cytoplasm] -> ADP [cytoplasm] + Cadmium [extracellular] + H+ [cytoplasm] + Phosphate [cytoplasm]
   Genes: AtDm6_1760 or AtDm6_2808

121. CD2t3
   Cadmium [cytoplasm] + H+ [extracellular] -> Cadmium [extracellular] + H+ [cytoplasm]
   Genes: AtDm6_0630 or AtDm6_1647

122. CLt3_2
   2 Chloride [extracellular] + H+ [cytoplasm] -> 2 Chloride [cytoplasm] + H+ [extracellular]
   Genes: AtDm6_0628

123. Chloride ion transport in via diffusion
   Chloride [extracellular] -> Chloride [cytoplasm]
   Genes: AtDm6_0506

124. CO2ex
   CO2 [cytoplasm] -> CO2 [extracellular]

125. COBALT2t3
   Co2+ [cytoplasm] + H+ [extracellular] -> Co2+ [extracellular] + H+ [cytoplasm]
   Genes: AtDm6_0630 or AtDm6_1647

126. Cobalt (Co+2) transport via diffusion (extracellular to cytoplasm)
   Co2+ [cytoplasm] <-> Co2+ [extracellular]
   Genes: AtDm6_0039

127. CU1abc
   ATP [cytoplasm] + Cu+ [cytoplasm] + H2O [cytoplasm] -> ADP [cytoplasm] + Cu+ [extracellular] + H+ [cytoplasm] + Phosphate [cytoplasm]
   Genes: AtDm6_1760 or AtDm6_2808

128. FE2t2
   Fe2+ [extracellular] + H+ [extracellular] -> Fe2+ [cytoplasm] + H+ [cytoplasm]
   Genes: AtDm6_2541 or AtDm6_0651

129. Iron (III) transport via diffusion (extracellular to periplasm)
   Fe3+ [extracellular] <-> Fe3+ [cytoplasm]

130. FECabc
   ATP [cytoplasm] + 2 Citrate [extracellular] + Fe3+ [extracellular] + H2O [cytoplasm] -> ADP [cytoplasm] + 2 Citrate [cytoplasm] + Fe3+ [cytoplasm] + H+ [cytoplasm] + Phosphate [cytoplasm]
   Genes: AtDm6_1626

131. H2Ot2pp
   H2O [cytoplasm] <-> H2O [periplasm]

132. H2O transport via diffusion (extracellular to periplasm)
   H2O [periplasm] <-> H2O [extracellular]

133. Hydrogen sulfide oxidation
   Hydrogen sulfide + 2 O2 -> 2 H+ + Sulfate  (cytoplasm)

134. H2Str
   Hydrogen sulfide [cytoplasm] <-> Hydrogen sulfide [extracellular]

135. HG2abc
   ATP [cytoplasm] + H2O [cytoplasm] + Hg2+ [cytoplasm] -> ADP [cytoplasm] + H+ [cytoplasm] + Hg2+ [extracellular] + Phosphate [cytoplasm]
   Genes: AtDm6_1760 or AtDm6_2808

136. Proton transport via diffusion (extracellular to periplasm)
   H+ [periplasm] <-> H+ [extracellular]

137. Htpp
   H+ [cytoplasm] <-> H+ [periplasm]

138. Magnesium transport in/out via permease (no H+)
   magnesium [cytoplasm] <-> magnesium [extracellular]
   Genes: AtDm6_0039

139. Molybdate transport via ABC system, EC 3.6.3.29
   ATP [cytoplasm] + H2O [cytoplasm] + Molybdate [extracellular] -> ADP [cytoplasm] + H+ [cytoplasm] + Molybdate [cytoplasm] + Phosphate [cytoplasm]
   Genes: (AtDm6_2970 and AtDm6_2968 and AtDm6_2969 and AtDm6_0071) or (AtDm6_2970 and AtDm6_2968 and AtDm6_2969)

140. Sodium proton antiporter (H:NA is 2)
   2 H+ [extracellular] + Sodium [cytoplasm] -> 2 H+ [cytoplasm] + Sodium [extracellular]
   Genes: AtDm6_1785 or AtDm6_0271 or AtDm6_0915

141. Oxygen transport via diffusion (extracellular to periplasm)
   O2 [extracellular] -> O2 [cytoplasm]

142. PBt
   Lead [cytoplasm] + ATP [cytoplasm] + H2O [cytoplasm] -> Lead [extracellular] + ADP [cytoplasm] + H+ [cytoplasm] + Phosphate [cytoplasm]
   Genes: AtDm6_1760 or AtDm6_2808

143. Phosphate transport via ABC system, EC 3.6.3.27
   ATP [cytoplasm] + H2O [cytoplasm] + Phosphate [extracellular] <-> ADP [cytoplasm] + H+ [cytoplasm] + 2 Phosphate [cytoplasm]
   Genes: (AtDm6_3442 or AtDm6_0028) and AtDm6_1819 and AtDm6_1820 and AtDm6_1818

144. PINAt
   2 Sodium [extracellular] + Phosphate [extracellular] <-> 2 Sodium [cytoplasm] + Phosphate [cytoplasm]
   Genes: AtDm6_2631

145. Phosphate reversible transport via symport (periplasm)
   H+ [periplasm] + Phosphate [periplasm] <-> H+ [cytoplasm] + Phosphate [cytoplasm]
   Genes: AtDm6_0524 or AtDm6_0929

146. PIuabc
   ATP [cytoplasm] + H2O [cytoplasm] + Phosphate [periplasm] -> ADP [cytoplasm] + H+ [cytoplasm] + 2 Phosphate [cytoplasm]
   Genes: AtDm6_1819 and AtDm6_1818 and AtDm6_1820 and AtDm6_0028

147. 5-Methylthio-D-ribose transport via proton diffusion (extracellular to periplasm)
   5-Methylthio-D-ribose [cytoplasm] -> 5-Methylthio-D-ribose [extracellular]

148. Adenosine facilated transport in cytosol
   Adenosine [extracellular] + H+ [extracellular] -> Adenosine [cytoplasm] + H+ [cytoplasm]
   Genes: AtDm6_0140

149. ALLTNt
   Allantoin [extracellular] + H+ [extracellular] <-> Allantoin [cytoplasm] + H+ [cytoplasm]
   Genes: AtDm6_0748 or AtDm6_1081

150. Cytidine facilated transport in cytosol
   Cytidine [extracellular] + H+ [extracellular] -> Cytidine [cytoplasm] + H+ [cytoplasm]
   Genes: AtDm6_0140

151. DADNt
   Deoxyadenosine [extracellular] + H+ [extracellular] -> Deoxyadenosine [cytoplasm] + H+ [cytoplasm]
   Genes: AtDm6_0140

152. Deoxycytidine transport via diffusion
   Deoxycytidine [extracellular] + H+ [extracellular] <-> Deoxycytidine [cytoplasm] + H+ [cytoplasm]
   Genes: AtDm6_0140

153. dUMPt
   dUMP [extracellular] + H+ [extracellular] <-> dUMP [cytoplasm] + H+ [cytoplasm]

154. Deoxyuridine transport via diffusion
   Deoxyuridine [extracellular] + H+ [extracellular] <-> Deoxyuridine [cytoplasm] + H+ [cytoplasm]
   Genes: AtDm6_0140

155. Hypoxanthine transport
   H+ [extracellular] + Hypoxanthine [extracellular] <-> H+ [cytoplasm] + Hypoxanthine [cytoplasm]
   Genes: AtDm6_1583

156. INSt2r
   H+ [extracellular] + Inosine [extracellular] <-> H+ [cytoplasm] + Inosine [cytoplasm]
   Genes: AtDm6_0140

157. L-Methionine S-oxide transport via ABC system
   ATP [cytoplasm] + H2O [cytoplasm] + L-Methionine Sulfoxide [extracellular] -> ADP [cytoplasm] + H+ [cytoplasm] + L-Methionine Sulfoxide [cytoplasm] + Phosphate [cytoplasm]
   Genes: AtDm6_1839 and AtDm6_1838 and AtDm6_1837

158. Uracil transport in via proton symport
   H+ [extracellular] + Uracil [extracellular] <-> H+ [cytoplasm] + Uracil [cytoplasm]
   Genes: AtDm6_0748 or AtDm6_1081

159. Uridine facilated transport in cytosol
   H+ [extracellular] + Uridine [extracellular] <-> H+ [cytoplasm] + Uridine [cytoplasm]
   Genes: AtDm6_0140

160. XANt2r
   H+ [extracellular] + Xanthine [extracellular] <-> H+ [cytoplasm] + Xanthine [cytoplasm]
   Genes: AtDm6_1572

161. MNXR81564
   Adenosylcobalamin [extracellular] + ATP [cytoplasm] + H2O [cytoplasm] <-> Adenosylcobalamin [cytoplasm] + ADP [cytoplasm] + H+ [cytoplasm] + Phosphate [cytoplasm]
   Genes: AtDm6_1776 and AtDm6_1775

162. Biotin ABC transporter
   Biotin [extracellular] + H+ [extracellular] <-> Biotin [cytoplasm] + H+ [cytoplasm]

163. NMN permease
   Nicotinamide D-ribonucleotide [cytoplasm] <-> Nicotinamide D-ribonucleotide [extracellular]
   Genes: AtDm6_0919

164. PDX5Pt
   Pyridoxine 5-phosphate [cytoplasm] <-> Pyridoxine 5-phosphate [extracellular]

165. PNTOt
   Sodium [extracellular] + (R)-Pantothenate [extracellular] <-> Sodium [cytoplasm] + (R)-Pantothenate [cytoplasm]

166. Pantothenate transport via diffusion (extracellular to periplasm)
   (R)-Pantothenate [extracellular] <-> (R)-Pantothenate [periplasm]

167. RIBFLVt
   H+ [cytoplasm] + Riboflavin [cytoplasm] <-> H+ [extracellular] + Riboflavin [extracellular]

168. THFt
   5,6,7,8-Tetrahydrofolate [cytoplasm] <-> 5,6,7,8-Tetrahydrofolate [extracellular]

169. THMt
   H+ [cytoplasm] + Thiamin [cytoplasm] <-> H+ [extracellular] + Thiamin [extracellular]
   Genes: AtDm6_0748 or AtDm6_1081

170. L-methionine transport via ABC system
   ATP [cytoplasm] + H2O [cytoplasm] + L-Methionine [extracellular] -> ADP [cytoplasm] + H+ [cytoplasm] + L-Methionine [cytoplasm] + Phosphate [cytoplasm]
   Genes: AtDm6_1839 and AtDm6_1838 and AtDm6_1837

171. L methionine transport out via proton antiport
   H+ [extracellular] + L-Methionine [cytoplasm] -> H+ [cytoplasm] + L-Methionine [extracellular]

172. Copper transport via ABC system, EC 3.6.3.4
   ATP [cytoplasm] + Cu2+ [extracellular] + H2O [cytoplasm] -> ADP [cytoplasm] + Cu2+ [cytoplasm] + H+ [cytoplasm] + Phosphate [cytoplasm]
   Genes: AtDm6_1760 or AtDm6_2808

173. Copper export via ATPase, EC 3.6.3, 3.6.3.4
   ATP [cytoplasm] + Cu2+ [cytoplasm] + H2O [cytoplasm] -> ADP [cytoplasm] + Cu2+ [extracellular] + H+ [cytoplasm] + Phosphate [cytoplasm]
   Genes: AtDm6_1760 or AtDm6_2808

174. Kt2
   H+ [extracellular] + potassium [extracellular] -> H+ [cytoplasm] + potassium [cytoplasm]
   Genes: AtDm6_0503

175. Kt3
   H+ [extracellular] + potassium [cytoplasm] -> H+ [cytoplasm] + potassium [extracellular]
   Genes: AtDm6_0756 or AtDm6_3628

176. MN2t3
   H+ [extracellular] + Mn2+ [cytoplasm] -> H+ [cytoplasm] + Mn2+ [extracellular]
   Genes: AtDm6_0630 or AtDm6_1647

177. Manganese transport in via proton symport
   H+ [extracellular] + Mn2+ [extracellular] -> H+ [cytoplasm] + Mn2+ [cytoplasm]
   Genes: AtDm6_2541

178. NI2t3
   H+ [extracellular] + nickel [cytoplasm] -> H+ [cytoplasm] + nickel [extracellular]

179. Nickel transport via ABC system, EC 3.6.3.24
   ATP [cytoplasm] + H2O [cytoplasm] + nickel [extracellular] -> ADP [cytoplasm] + H+ [cytoplasm] + nickel [cytoplasm] + Phosphate [cytoplasm]

180. ZN2t3
   H+ [extracellular] + Zinc [cytoplasm] -> H+ [cytoplasm] + Zinc [extracellular]
   Genes: AtDm6_0630 or AtDm6_1647

181. Zinc transport via ABC system, EC 3.6.3.5
   ATP [cytoplasm] + H2O [cytoplasm] + Zinc [extracellular] -> ADP [cytoplasm] + H+ [cytoplasm] + Phosphate [cytoplasm] + Zinc [cytoplasm]

Genes: AtDm6_1725, AtDm6_1726, AtDm6_3227, AtDm6_3229, AtDm6_2152, AtDm6_2939, AtDm6_0382, AtDm6_0853, AtDm6_1839, AtDm6_1838, AtDm6_1837, AtDm6_2486, AtDm6_0745, AtDm6_0758, AtDm6_2593, AtDm6_1525, AtDm6_3243, AtDm6_2104, AtDm6_0429, AtDm6_0960, AtDm6_3232, AtDm6_3234, AtDm6_3235, AtDm6_0430, AtDm6_3588, AtDm6_3589, AtDm6_2153, AtDm6_2432, AtDm6_2970, AtDm6_2968, AtDm6_2969, AtDm6_0071, non-geneassociatedreaction, AtDm6_3112, AtDm6_1907, AtDm6_0381, AtDm6_2233, AtDm6_0539, AtDm6_1101, AtDm6_2576, AtDm6_3177, AtDm6_3176, AtDm6_2415, AtDm6_0794, AtDm6_1884, AtDm6_3075, AtDm6_1602, AtDm6_1776, AtDm6_1775, AtDm6_1760, AtDm6_2808, AtDm6_0630, AtDm6_1647, AtDm6_0628, AtDm6_0506, AtDm6_0039, AtDm6_2541, AtDm6_0651, AtDm6_1626, AtDm6_0503, AtDm6_0756, AtDm6_3628, AtDm6_1785, AtDm6_0271, AtDm6_0915, AtDm6_3442, AtDm6_0028, AtDm6_1819, AtDm6_1820, AtDm6_1818, AtDm6_2631, AtDm6_0524, AtDm6_0929, AtDm6_0140, AtDm6_0748, AtDm6_1081, AtDm6_1583, AtDm6_1572, AtDm6_0919